MPO: innate immunity interactions
Curated in InnateDB. Organism: Homo sapiens.

Complex of 103 interactors (physical association). anti bait coimmunoprecipitation, peripheral blood, PMID 22278372
MPO interacts with MYB (physical association; MPO dna). chromatin immunoprecipitation assay, monocyte, histiocytic lymphoma cell, PMID 24121275
MPO interacts with SFTPA1 (physical association). pull down, mature neutrophil, peripheral blood, PMID 21204009
MPO interacts with SFTPD (physical association). pull down, mature neutrophil, peripheral blood, PMID 21204009
MPO physically interacts with PITX3 (physical interaction). proximity enzyme linked immunosorbent assay, PMID 22278372
RUNX1 interacts with MPO (physical association; MPO dna). chromatin immunoprecipitation assay, T cell, T-lymphocyte cell line, PMID 20506188
SMARCA4 interacts with MPO (physical association; MPO dna). chromatin immunoprecipitation assay, T cell, T-lymphocyte cell line, PMID 20506188
SMARCB1 interacts with MPO (physical association; MPO dna). chromatin immunoprecipitation assay, T cell, T-lymphocyte cell line, PMID 20506188